Pathway figure: Interleukin-10 (IL-10) gene transcription regulation
Paper: The therapeutic potential of interleukin-10 in neuroimmune diseases. A.J. Kwilasz, et al. Neuropharmacology. ;96(Pt A):55-69. PMC5144739, F1
Possible Homo sapiens genes, matched automatically to the figure's text: CD209, TLR4, MYD88, SYK

Caption: Interleukin-10 (IL-10) gene transcription regulation. IL-10 transcription is initiated after a) CD209 signaling mediated via rapidly-accelerated fibrosarcoma (Raf)-1, which activates nuclear factor kappa-light-chain-enhancer of activated B cells (NFkB); b) Toll-like receptor 4 (TLR4) signaling mediated via TIR-domain-containing adaptor protein inducing IFNβ (TRIF) and Myeloid differentiation primary response gene 88 (MyD88). MyD88 activates nuclear factor kappa-light-chain-enhancer of activated B cells (NFkB). MyD88 also activates the mitogen activated protein kinases (MAPKs) p38 and extracellular related kinase (ERK), further activating mitogen- and stress-activated protein kinase (MSK) 1 and 2; c) Dectin-1 signaling mediated via the ERK pathway and upstream spleen tyrosine kinase (SYK) activation. IL-10 mRNA is post-transcriptionally regulated by a range of micro-RNAs and by tristetraprolin (TTP).
